Data on one enzyme class from the literature (BRENDA) (part 1 of 2)
Reaction: 2 Fe(II)-siderophore + NAD+ + H+ = 2 Fe(III)-siderophore + NADH

Natural substrates and products:
- reduction of ferric iron to ferous iron is the rate-limiting step in iron uptake; Arabidopsis thaliana [Connolly 2003]
- strain ZGL1 can reduce Fe(III)EDTA efficiently with glucose as electron donor, lower activity with pyruvate and lactate, poor activity with ethanol, acetate, and propionate, overview; Paracoccus denitrificans, Paracoccus denitrificans ZGL1 [Dong 2012]
- 2 Fe(II)-siderophore + NAD+ + H+ -> 2 Fe(III)-siderophore + NADH; Solanum lycopersicum [Kong 2013]
- 2 Fe(II)-siderophore + NAD+ + H+ <=> 2 Fe(III)-siderophore + NADH; Fragaria sp., Ceratonia siliqua, Citrus trifoliata [Pestana 2013, Pestana 2012]
- 2 Fe(III)-siderophore + NADH -> 2 Fe(II)-siderophore + NAD+ + H+; Beta vulgaris [Siso-Terraza 2016]
- NADH + Fe3+ -> NAD+ + Fe2+ (iron deficiency results in a 2fold increase in specific activity); Plantago lanceolata [Schmidt 1998]

Substrates and products:
- activity of root FC-R is measured by the formation of the Fe(II)-bathophenantroline disulfonate complex from Fe(III)-EDTA; Citrus trifoliata [Pestana 2012]
- activity of root FC-R is measured by the formation of the Fe(II)-bathophenantrolinedisulfonate complex from Fe(III)-EDTA; Ceratonia siliqua [Pestana 2012]
- root Fe(III) reductase activity is measured by the Fe(II) bathophenanthrolinedisulphonate (BPDS) method, using whole roots of intact plants and excised root sections, and either Fe(III)-EDTA or a poorly crystalline Fe(III)-oxide as substrate; Beta vulgaris [Siso-Terraza 2016]
- 2 Fe(II) + 2 EDTA + NAD+ + H+ -> 2 Fe(III)-EDTA + NADH; Paracoccus denitrificans, Paracoccus denitrificans ZGL1 [Dong 2012]
- 2 Fe(II) + NAD+ -> 2 Fe(III) + NADH + H+ (chloroplats with 300 micromolar ferrozine and 100 micromolar Fe-EDTA in Hepes-sorbitol buffer, pH 7.3); Arabidopsis thaliana [Jeong 2008]
- 2 Fe2+ + NAD+ -> 2 Fe3+ + NADH + H+ (transgenic FRO6 yeast has higher Fe3+ chelate reductase activity, Fe3+ chelate reductase activity of FRO7-expressing cells does not differ from the basal level observed in the vector-only control cells); Saccharomyces cerevisiae [Jeong 2008]
- 4,7-diphenyl-1,10-phenanthroline-disulfonic acid + Fe(III)-ethylene diamine tetraacetic acid -> Fe(II)-tri-4,7-diphenyl-1,10-phenanthroline-disulfonic acid + ethylene diamine tetraacetic acid; Trifolium pratense, Arachis hypogaea, Arachis hypogaea Nongda 818 [Jin 2008, Ding 2009]
- NADH + Fe(III)-ethylenediaminetetraacetic complex -> NAD+ + ? (turbo ferric chelate reductase activity of Fe-deficient plants at low pH appears to be different from the constitutive ferric chelate reductase); Beta vulgaris [Susin 1996]
- NADH + ferric dicitrate -> NAD+ + ?; Solanum lycopersicum, Solanum lycopersicum Mill. [Holden 1991]
- NADPH + Fe(III)-ethylenediaminetetraacetic complex -> NADP+ + ? (activity with NADPH is 10-20% of the activity with NADH); Beta vulgaris [Susin 1996]

Cofactors:
- NAD+; Fragaria sp., Ceratonia siliqua, Citrus trifoliata [Pestana 2013, Pestana 2012]
- NADH; Paracoccus denitrificans, Solanum lycopersicum, Fragaria sp., Ceratonia siliqua, Citrus trifoliata, Beta vulgaris [Dong 2012, Kong 2013, Pestana 2013, Pestana 2012, Siso-Terraza 2016]

Metals and ions:
- ferric reductase oxidase 7 is a chloroplast Fe(III) chelate reductase required for survival under ironlimiting conditions, for efficient photosynthesis, and for proper chloroplast iron acquisition in young seedlings; Arabidopsis thaliana [Jeong 2008]
- no effect: AgNO3; Prunus dulcis, Prunus persica, Prunus cerasifera [Molassiotis 2005]
- Cu (both small contents of Fe and Cu in the plants lead to an overexpression of the gene encoding the enzyme and enhanced FC-R activity in the plants); Fragaria sp. [Pestana 2013]
- Fe (both small contents of Fe and Cu in the plants lead to an overexpression of the gene encoding the enzyme and enhanced FC-R activity in the plants); Fragaria sp. [Pestana 2013]
- Fe2+; Paracoccus denitrificans [Dong 2012]

Activators (+):
- no effect: AgNO3, salicylic acid; Prunus dulcis, Prunus persica, Prunus cerasifera [Molassiotis 2005]
- root FCR activity increases two-fold with Fe deficiency, no effect of flavin on enzyme activity; Beta vulgaris [Siso-Terraza 2016]
- Brij 58 (stimulates); Plantago lanceolata [Schmidt 1998]
- Fe (FCR is only induced by Fe deficiency); Trifolium pratense [Jin 2008]
- riboflavin 3'-sulfate (The flavin isolate consists of 46% riboflavin 3'-sulfate and 54% riboflavin 5'-sulfate. Increases the enzyme activity in roots and the reduction of Fe3+-oxide); Beta vulgaris [Siso-Terraza 2016]
- riboflavin 5'-sulfate (The flavin isolate consists of 46% riboflavin 3'-sulfate and 54% riboflavin 5'-sulfate. Increases the enzyme activity in roots and the reduction of Fe3+-oxide); Beta vulgaris [Siso-Terraza 2016]
- Triton X-100 (stimulates); Plantago lanceolata [Schmidt 1998]

Inhibitors (-):
- no effect of flavin on enzyme activity; Beta vulgaris [Siso-Terraza 2016]
- no effect: AgNO3, salicylic acid; Prunus cerasifera, Prunus dulcis, Prunus persica [Molassiotis 2005]
- no inhibition by sulfate and thiosulfate; Paracoccus denitrificans [Dong 2012]
- Cd2+ (no effect: 0.05 mM CdCl2 or Cd-EDTA in assay medium, pretreatment of 30-60 min, significant decrease of activity); Beta vulgaris [Chang 2003]
- cycloheximide; Plantago lanceolata [Schmidt 1998]
- NaHCO3 (growth in presence of 10 mM NaHCO3 greatly inhibits enzyme activity); Prunus persica [Molassiotis 2005]
- Pb2+ (2 mM in the assay medium, slight decrease in activity, pretreatment of 30-60 min, significant decrease in activity); Beta vulgaris [Chang 2003]
- sulfite (37.5% inhibition at 15 mM after 6 h incubation of cells); Paracoccus denitrificans [Dong 2012]

KM:
- turbo ferric chelate reductase activity of Fe-deficient plants at low pH appears to be different from the constitutive ferric chelate reductase; Beta vulgaris [Susin 1996]

Specific activity:
- AhFRO1 activity is highest 7 days after iron deficiency: 1000 pmol/h/g; Arachis hypogaea [Ding 2009]
- ferric chelate reductase activity increases during root growth; Trifolium pratense [Jin 2008]
- 0.34 µmol/min/mg (membrane fraction, pH 7.0, 30°C); Paracoccus denitrificans [Dong 2012]
- 0.97 µmol/min/mg (cytoplasmic fraction, pH 7.0, 30°C); Paracoccus denitrificans [Dong 2012]

Function:
- Ala112 of LeFRO1 is critical for maintaining the high activity of ferric-chelate reductase, modification of this amino acid results in a significant reduction of enzyme activity. The combination of the amino acid residue Ile at the site 24 with Lys at the site 582 plays a positive role in the enzyme activity of LeFRO1, genotyping, overview; Solanum lycopersicum [Kong 2013]
- ferric reductase activity in leaves of transgenic plants grown under iron-sufficient or iron-deficient conditions is 2.13 and 1.26fold higher than in control plants, respectively. The enhanced ferric reductase activity leads to increased concentrations of ferrous iron and chlorophyll, and reduces the iron deficiency chlorosis in the transgenic plants, compared to the control plants. In roots, the concentration of ferrous iron and ferric reductase activity are not significantly different in the transgenic plants compared to the control plants, phenotype, overview; Arabidopsis thaliana [Li 2010]
- relationship between the protection of photosynthesis and the light-dependent FCR activity on plasma membranes and chloroplast envelopes, overview. FCR activities in barley chloroplasts are not severely damaged by Fe deficiency, enzyme activities under iron deficient conditions, overview; Hordeum vulgare [Mikami 2011]
- relationship between the protection of photosynthesis and the light-dependent FCR activity on plasma membranes and chloroplast envelopes, overview. FCR activities in sorghum chloroplasts are not severely damaged by Fe deficiency, enzyme activities under iron deficient conditions, overview; Sorghum bicolor [Mikami 2011]
- malfunction (plants grown in the absence of iron show Fe deficiency symptoms with smaller chlorotic leaves, less biomass, acidification of the nutrient solution, and roots that are smaller and less ramified and that contain a higher content of Cu2+); Fragaria sp. [Pestana 2013]
- physiological function (biological reduction of Fe(III)EDTA is one of the key steps in nitrogen oxides removal in the integrated approach of metal chelate absorption combined with microbial reduction. Simultaneous reduction of NO chelated by Fe(II)EDTA (Fe(II)EDTA-NO) and Fe(III)EDTA); Paracoccus denitrificans [Dong 2012]
- physiological function (ferric-chelate reductase is a key enzyme in Fe uptake); Ceratonia siliqua, Citrus trifoliata [Pestana 2012]
- physiological function (ferric-chelate reductase which functions in the reduction of ferric to ferrous iron on root surface is a critical protein for iron homeostasis in strategy I plants. LeFRO1 is a major ferric-chelate reductase involved in iron uptake in tomato); Solanum lycopersicum [Kong 2013]
- physiological function (in response to iron deficiency, dicots employ a reduction-based mechanism by inducing FCR at the root plasma membrane to enhance iron uptake); Arabidopsis thaliana [Chen 2010]
- physiological function (iron (Fe) is abundant in soils but generally poorly soluble. Plants, with the exception of Graminaceae, take up Fe using an Fe(III)-chelate reductase coupled to an Fe(II) transporter. Beta vulgaris roots secrete flavins upon Fe deficiency, that are involved in Fe acquisition. Root-secretion of flavins improves Fe nutrition involving the reduction of soluble Fe(III) to Fe(II) by an Fe(III) chelate reductase (FCR). Flavin depletion does not affect the root proton extrusion and Fe(III)-chelate reductase activities of Fe-deficient plants. Plants respond to Fe deficiency by lowering the pH of the growth media and increasing the root Fe(III) reductase activity. Flavins allow Beta vulgaris plants to mine Fe from Fe(III)-oxides); Beta vulgaris [Siso-Terraza 2016]
- physiological function (root ferric chelate reductase is regulated by iron and copper in strawberry plants, overview); Fragaria sp. [Pestana 2013]

Expression:
- down-regulated (enzyme content is very high in carob in the absence of Fe and is decreased sharply even when only a low level of Fe is present in the nutrient solution); Ceratonia siliqua [Pestana 2012]
- up-regulated (both small contents of Fe and Cu in the plants lead to an overexpression of the gene encoding the enzyme and enhanced FC-R activity in the plants); Fragaria sp. [Pestana 2013]
- up-regulated (enzyme content is low in the absence or with high levels of Fe, its highest values occur in roots exposed to a low level of Fe); Citrus trifoliata [Pestana 2012]
- up-regulated (iron deficiency induces the gene responsible for FRO2-like proteins in barley leaves); Hordeum vulgare [Mikami 2011]
- up-regulated (mRNA of AhFRO1 is only induced by Fe deficiency); Arachis hypogaea [Ding 2009]
- up-regulated (nitric oxide acts downstream of auxin to trigger root ferric-chelate reductase activity in response to iron deficiency in Arabidopsis thaliana, signal pathway leading to FCR induction, overview. The induction is suppressed by either polar auxin transport inhibition with 1-naphthylphthalamic acid or NO scavenging with 2-(4-carboxyphenyl)-4,4,5,5-tetramethylimidazoline-1-oxyl-3-oxide, tungstate, or Nomega-nitro-L-arginine methyl ester hydrochloride); Arabidopsis thaliana [Chen 2010]

Localisation:
- no activity in the periplasm; Paracoccus denitrificans [Dong 2012]
- chloroplast (membrane); Arabidopsis thaliana [Jeong 2008]
- chloroplast envelope; Sorghum bicolor [Mikami 2011]
- cytoplasm; Hordeum vulgare [Mikami 2011]
- cytoplasm (higher activity compared to membrane); Paracoccus denitrificans [Dong 2012]
- membrane (lower activity compared to cytosol); Paracoccus denitrificans [Dong 2012]
- membrane (structure contains 8 transmembrane helices, 4 of which build up the highly conserved core of the protein. The large water soluble domain contains NADPH, FAD and oxidoreductase sequence motifs and is situated on the inside of the membrane); Arabidopsis thaliana [Schagerloef 2006]
- mitochondrion (FRO7); Saccharomyces cerevisiae [Jeong 2008]
- nucleus; Hordeum vulgare [Mikami 2011]
- plasma membrane; Solanum lycopersicum, Beta vulgaris, Arabidopsis thaliana, Arachis hypogaea, Sorghum bicolor [Holden 1991, Susin 1996, Durrett 2006, Ding 2009, Mikami 2011, Chen 2010]
- plasma membrane (FRO6); Saccharomyces cerevisiae [Jeong 2008]
- plasma membrane (in vitro both donor and acceptor sites are located on the cytosolic face of the membrane); Plantago lanceolata [Schmidt 1998]
- plasmalemma; Helianthus annuus [Kosegarten 2004]

Source tissue:
- enzyme content is low in the absence or with high levels of Fe, its highest values occur in roots exposed to a low level of Fe; Citrus trifoliata [Pestana 2012]
- enzyme content is very high in carob in the absence of Fe and is decreased sharply even when only a low level of Fe is present in the nutrient solution; Ceratonia siliqua [Pestana 2012]
- high expression in green tissues of plants; Arabidopsis thaliana [Li 2010]
- isoform AtFRO6 is specifically expressed in green-aerial tissues in a light-dependent manner. Both light and cell differentiation are required for expression; Arabidopsis thaliana [Feng 2006]
- isoforms AtFRO6, AtFRO7 show high expression in all green parts of the plant; Arabidopsis thaliana [Mukherjee 2006]
- cotyledon; Arabidopsis thaliana [Wu 2005]
- cotyledon (isoform AtFRO7); Arabidopsis thaliana [Wu 2005]
- flower (isoforms AtFRO5, AtFRO6); Arabidopsis thaliana [Wu 2005]
- leaf; Prunus persica, Arabidopsis thaliana, Sorghum bicolor, Hordeum vulgare [Molassiotis 2005, Li 2010, Mikami 2011]
- leaf (leaf vein, specific expression of isoform AtFRO8); Arabidopsis thaliana [Wu 2005]
- leaf (lower enzyme activity in seedling grown on 0.002 mM iron than in plants grown on 0.022 or 0.045 mM iron, lack of iron decreases the leaf chlorophyll index and iron concentration in recently matured leaves. Iron level in nutrient solution has no effect on fresh and dry weight); Annona muricata [Ojeda 2004]
- leaf (lower enzyme activity in seedling grown on 0.002 mM iron than in plants grown on 0.022 or 0.045 mM iron, leaves of plants grown without iron become chlorotic within 6 weeks, lack of iron decreases the leaf chlorophyll index and iron concentration in recently matured leaves); Annona glabra [Ojeda 2004]
- mesophyll; Sorghum bicolor, Hordeum vulgare [Mikami 2011]
- plant; Arabidopsis thaliana [Jeong 2008]
- root; Solanum lycopersicum, Beta vulgaris, Plantago lanceolata, Helianthus annuus, Oryza sativa, Arachis hypogaea, Arabidopsis thaliana, Fragaria sp. [Holden 1991, Susin 1996, Schmidt 1998, Kosegarten 2004, Ishimaru 2007, He 2008, Ding 2009, Li 2010, Chen 2010, Kong 2013, Pestana 2013, Siso-Terraza 2016]
- root (excised root tips, enzyme activity is markedly increased by iron deficiency and by presence of Cd2+ or Pb2+); Beta vulgaris [Chang 2003]
- root (expression of isoforms AtFRO2, AtFRO3, AtFRO5. Expression of AtFRO3 is elevated in iron-deficient plants. When copper is limited, expression of AtFRO3 is induced, predominantly in the vascular cylinder of roots); Arabidopsis thaliana [Mukherjee 2006]
- root (ferric chelate reductase activity increases during root growth); Trifolium pratense [Jin 2008]
- root (higher basal enzyme activity than Vaccinium corymbosum, little effect of iron deficiency on enzyme activity); Vaccinium arboreum [Poonnachit 2004]
- root (isoforms AtFRO2, AtFRO3); Arabidopsis thaliana [Wu 2005]
- root (root epidermal cell); Arabidopsis thaliana [Durrett 2006]
- root (rootstock); Prunus dulcis, Prunus persica, Prunus cerasifera [Molassiotis 2005]
- root (significant increase in enzyme activity under iron-deficient conditions); Vaccinium corymbosum [Poonnachit 2004]
- seedling (one year old); Annona glabra, Annona muricata [Ojeda 2004]
- shoot (expression of isoforms AtFRO3, AtFRO8. Expression of AtFRO3 is elevated in iron-deficient plants. When copper is limited, expression of AtFRO6 is reduced, of AtFRO3 is induced); Arabidopsis thaliana [Mukherjee 2006]
- shoot (isoforms AtFRO5, AtFRO6); Arabidopsis thaliana [Wu 2005]
- stem; Arabidopsis thaliana [Li 2010]
- trichome; Arabidopsis thaliana [Wu 2005]
- trichome (isoform AtFRO7); Arabidopsis thaliana [Wu 2005]

Post-translational modification:
- enzyme is subject to posttranscriptional regulation; Arabidopsis thaliana [Connolly 2003]

Variants:
- frd4 mutations reside in cpFtsY, which encodes a component of one of the pathways responsible for the insertion of proteins into the thylakoid membranes of the chloroplast. In frd4 mutants, ferric-chelate reductase FRO2 mRNA is expressed normally in the root, but plants do not induce the enzyme under iron deficiency; Arabidopsis thaliana [Durrett 2006]
- A112X (modification of this amino acid results in a significant reduction of enzyme activity); Solanum lycopersicum [Kong 2013]

pH optimum:
- turbo ferric chelate reductase activity of Fe-deficient plants at low pH appears to be different from the constitutive ferric chelate reductase; Beta vulgaris [Susin 1996]
- 6 (assay at); Beta vulgaris [Siso-Terraza 2016]
- 6.5; Solanum lycopersicum [Holden 1991]
- 7 (assay at); Paracoccus denitrificans [Dong 2012]

pH range:
- high pH sensitivity of enzyme, highest activity at apoplastic pH of 4.9, no activity above apoplastic pH of 5.3. Nitrate increases pH value, thus inhibiting enzyme activity, ammonium decreases pH value. Nitrate together with hydrogen carbonate, a combination typical for calcareous soils, has strongest enzyme depressing effect; Helianthus annuus [Kosegarten 2004]
- 5.5-8 (pH 5.5: about 35% of maximal activity, pH 8.0: about 50% of maximal activity); Solanum lycopersicum [Holden 1991]

Temperature optimum:
- 22 °C (assay at room temperature); Arabidopsis thaliana [Li 2010]
- 30 °C (assay at); Paracoccus denitrificans [Dong 2012]

Cloning:
- a yeast Fe3+ chelate-reductase gene is fused to the promoter of the Fe-regulated transporter and introduced into rice plants using Agrobacterium tumefaciens; Oryza sativa [Ishimaru 2007]
- DNA and amino acid sequence determination and analysis, single strand confirmation polymorphism analysis, overview; Fragaria sp. [Pestana 2013]
- expressed as AhFRO1-GFP fusion protein in epidermal cells of Allium cepa; Arachis hypogaea [Ding 2009]
- expressed in Saccharomyces cerevisiae strain BJ2168; Arachis hypogaea [Ding 2009]
- expression in Escherichia coli, infecting tomato roots with the satellite DNAmbeta and cognate virus using Agrobacterium tumefaciens; Solanum lycopersicum [He 2008]
- expression of ferric reductase oxidase FRO6-GFP or FRO7-GFP in yeast; Saccharomyces cerevisiae [Jeong 2008]
- expression the gene AtFRO6 under the control of a 35S promoter in transgenic Nicotiana tabacum cv. Xanthi plants using the Agrobacterium tumefaciens strain EHA105 for transfection. Ferric reductase activity in leaves of transgenic plants grown under iron-sufficient or iron-deficient conditions is 2.13 and 1.26fold higher than in control plants, respectively. Light-responsive elements within the FRO6 promoter regionmediate gene activation on exposure to light; Arabidopsis thaliana [Li 2010]
- gene FRO1, DNA and amino acid sequence determination and analysis, phylogenetic tree, expression analysis under iron deficient and control conditions; Hordeum vulgare [Mikami 2011]
- gene FRO2, DNA and amino acid sequence determination and analysis, phylogenetic tree, expression analysis under iron deficient and control conditions; Hordeum vulgare [Mikami 2011]
- gene LeFRO1, DNA and amino acid sequence determination and analysis from 16 different cultivars, genotyping detects three types of LeFRO1 (LeFRO1MM, LeFRO1Ailsa and LeFRO1Monita) with five amino acid variations at the positions 21, 24, 112, 195 and 582; Solanum lycopersicum [Kong 2013]
- genes FRO1 and FRO2, DNA and amino acid sequence determination and analysis, expression analysis under iron deficient and control conditions; Sorghum bicolor [Mikami 2011]
- transient expression of yeast ferric reductase oxidase FRO6-GFP or FRO7-GFP in Arabidopsis protoplasts, generation of transgenic plants expressing glucuronidase reporter gene fused to the FRO7 promoter, generation of Fro7 mutants missing the Fe(III) chelate reductase; Arabidopsis thaliana [Jeong 2008]

Application:
- agriculture (Vaccinium corymbosum is less efficient in acquiring nitrate than Vaccinium arboreum, possibly due to decreased enzyme activity. This may partially explain the wider soil adaptation of Vaccinium arboreum); Vaccinium corymbosum, Vaccinium arboreum [Poonnachit 2004]
- agriculture (bicarbonate induced deficiency in iron may cause more severe oxidative stress in the rootstocks, than the absence of iron. Additionally to inhibition of iron-chelate reductase, growth in presence of bicarbonate may lead to decreased activities of peroxidase and Cu/Zn superoxide dismutase, depending on the subspecies of plant); Prunus persica [Molassiotis 2005]
- agriculture (enhancing the Fe3+ chelate reductase activity of rice plants that normally have low endogenous levels confers resistance to Fe deficiency); Oryza sativa [Ishimaru 2007]
- agriculture (ferric reductase oxidase 7 is a chloroplast Fe(III) chelate reductase required for survival under ironlimiting conditions, for efficient photosynthesis, and for proper chloroplast iron acquisition in young seedlings); Arabidopsis thaliana [Jeong 2008]
- agriculture (heterologous expression of isoform AtFRO2 in Glycine max significantly enhances Fe3+ reduction in roots and leaves. Root ferric reductase activity is up to tenfold higher in transgenic plants than in control and is not subject to post-transcriptional regulation. In leaves, enzyme activity is threefold higher than in control. Enhanced ferric reductase activity leads to reduced chlorosis, increased chlorophyll concentration and a lessening in biomass loss. However, constitutive heterologous expression of AtFRO2 under non-iron stress conditions may result in decrease in plant productivity); Arabidopsis thaliana [Vasconcelos 2006]
- agriculture (increase in ethylene production is accompanied by increase in enzyme activity. Salicylic acid, methionine and ethephon enhance ethylene production, AgNO3 inhibits. Induction of enzyme activity is accompanied by increase in iron, zinc and phosphorus concentration of explants); Prunus dulcis, Prunus persica, Prunus cerasifera [Molassiotis 2005]
- agriculture (lower enzyme activity in leaves of seedlings grown on 0.002 mM iron than in plants grown on 0.022 or 0.045 mM iron, lack of iron decreases the leaf chlorophyll index and iron concentration in recently matured leaves. Iron level in nutrient solution has no effect on fresh and dry weight); Annona muricata [Ojeda 2004]
- agriculture (lower enzyme activity in leaves of seedlings grown on 0.002 mM iron than in plants grown on 0.022 or 0.045 mM iron, leaves of plants grown without iron become chlorotic within 6 weeks, lack of iron decreases the leaf chlorophyll index and iron concentration in recently matured leaves); Annona glabra [Ojeda 2004]
- agriculture (main reason for iron deficiency chlorosis of plants grown on calcareous soils is the inhibition of FeIII reduction in the apoplast and hence Fe2+ uptake into the cytosol); Helianthus annuus [Kosegarten 2004]
- agriculture (virus-induced gene silencing is used to silence the ferric chelate reductase, virus-induced gene silencing system can be employed to investigate gene function associated with plant nutrient uptake in roots); Solanum lycopersicum [He 2008]

Enzyme: EC 1.16.1.7: ferric-chelate reductase (NADH).
Class: Oxidoreductases > Oxidizing metal ions > With NAD+ or NADP+ as acceptor
Synonyms: AhFRO1, EC 1.6.99.13, FC-R, FCR, Fe deficiency-induced ferric chelate reductase, Fe(III) chelate reductase, Fe(III)-chelate reductase, Fe(III)-ethylenediaminetetraacetic complex reductase, Fe(III)EDTA reductase, Fe3+-chelate reductase, ferric chelate reductase, ferric reductase oxidase, ferric-chelate reductase, FRO1, FRO2, FRO6, FRO7, iron chelate reductase, NADH-linked FeEDTA reductase, NADH-linked ferric chelate (turbo) reductase, NADH:Fe3+ oxidoreductase, reductase, iron chelate, [Fe(III)-EDTA] reductase
MetaCyc pathways: ethene biosynthesis III (microbes); iron reduction and absorption
Protein:
- Beta vulgaris, Plantago lanceolata, Vaccinium arboreum, Vaccinium corymbosum, Helianthus annuus, Arabidopsis thaliana, Saccharomyces cerevisiae, Trifolium pratense, Paracoccus denitrificans, Paracoccus denitrificans ZGL1, Fragaria sp. [Susin 1996, Schmidt 1998, Poonnachit 2004, Kosegarten 2004, Durrett 2006, Mukherjee 2006, Jeong 2008, Jin 2008, Chen 2010, Dong 2012, Pestana 2013]
- 16 cultivars; Solanum lycopersicum [Kong 2013]
- Mill.; Solanum lycopersicum, Solanum lycopersicum Mill. [Holden 1991]
- Myrobolan 29C; Prunus cerasifera [Molassiotis 2005]
- Nongda 818; Arachis hypogaea, Arachis hypogaea Nongda 818 [Ding 2009]
- Prunus davidiana, Cadaman; investigation of rootspocks differing in their tolerance to iron deficiency when grown in absence of iron or in presence of bicarbonate. In absence of iron, ferric-chelate reductase activity is stimulated; Prunus persica [Molassiotis 2005]
- a calcicole species; Ceratonia siliqua [Pestana 2012]
- a citrus rootstock very sensitive to Fe deficiency; Citrus trifoliata [Pestana 2012]
- cv. Orbis; Beta vulgaris [Siso-Terraza 2016]
- enzyme activity is only elevated under conditions of iron deficiency, coordinate regulation of enzyme and IRT1, the major transporter responsible for high-affinity iron uptake from the soil, both on transcriptional and posttranscriptional level; Arabidopsis thaliana [Connolly 2003]
- expression of isoform AtFRO2 in Glycine max; Arabidopsis thaliana [Vasconcelos 2006]
- gene FRO6; Arabidopsis thaliana [Li 2010]
- genes FRO1 and FRO2; Sorghum bicolor, Sorghum bicolor Keller [Mikami 2011]
- isoform AtFRO6; Arabidopsis thaliana [Feng 2006]
- isoform FRO2; Arabidopsis thaliana [Schagerloef 2006]
- pond apple; Annona glabra [Ojeda 2004]
- soursop; Annona muricata [Ojeda 2004]
- strain L. cv. Tsukinohikari, wild type and transgenic rice T1; Oryza sativa [Ishimaru 2007]
- sugar beet; Beta vulgaris [Chang 2003]
- wild type and transgenic plants expressing a yeast ferric chelate reductase gene, mutants missing the Fe(III) chelate reductase; Arabidopsis thaliana [Jeong 2008]
- x Prunus persica, GF-677; Prunus dulcis [Molassiotis 2005]
- FRO1 (Q6EMC0) (strain cv. Hong Baoshi); Solanum lycopersicum [He 2008]
- FRO7 (Q3KTM0) (gene family consisting of eight genes. Isoforms AtFRO2 and AtFRO3 are mainly functioning in iron acquisition, while isoforms AtFRO5, AtFRO6, AtFRO7, and AtFRO8 are required for iron homeostasis in different tissues of shoot; FRO7 (Q3KTM0): isoform AtFRO7); Arabidopsis thaliana [Wu 2005]
- HvFRO1 (D6RVS5), HvFRO2 (D6RVS6) (HvFRO1 (D6RVS5): gene FRO1; gene FRO1; HvFRO2 (D6RVS6): gene FRO2; gene FRO2); Hordeum vulgare, Hordeum vulgare Ehimehadaka No. 1 [Mikami 2011]

References:
[Holden 1991] Holden, M.J.; Luster, D.G.; Chaney, R.L.; Buckhout, T.J.; Robinson, C. Fe3+-chelate reductase activity of plasma membranes isolated from tomato (Lycopersicon esculentum Mill.) Roots (1991), Plant Physiol., 97, 537-544.
[Susin 1996] Susin, S.; Abadia, A.; Gonzalez-Reyes, J.A.; Lucena, J.J.; Abadia, J. The pH requirement for in vivo activity of the iron-deficiency-induced "turbo" ferric chelate reductase: A comparison of the iron-deficiency-induced iron reductase activities of intact plants and isolated plasma membrane fractions in sugar beet (1996), Plant Physiol., 110, 111-123.
[Schmidt 1998] Schmidt, W.; Bartels, M. Orientation of NADH-linked ferric chelate (turbo) reductase in plasma membranes from roots of Plantago lanceolata (1998), Protoplasma, 203, 186-193.
[Poonnachit 2004] Poonnachit, U.; Darnell, R. Effect of ammonium and nitrate on ferric chelate reductase and nitrate reductase in Vaccinium species (2004), Ann. Bot., 93, 399-405.
[Ojeda 2004] Ojeda, M.; Schaffer, B.; Davies, F.S. Root and leaf ferric chelate reductase activity in pond apple and soursop (2004), J. Plant Nutr., 27, 1381-1393.
[Molassiotis 2005] Molassiotis, A.; Therios, I.; Dimassi, K.; Diamantidis, G.; Chatzissavvidis, C. Induction of Fe(III)-chelate reductase activity by ethylene and salicylic acid in iron-deficient peach rootstock explants (2005), J. Plant Nutr., 28, 669-682.
[Kosegarten 2004] Kosegarten, H.; Hoffmann, B.; Rroco, E.; Grolig, F.; Gluesenkamp, K.H.; Mengel, K. Apoplastic pH and FeIII reduction in young sunflower (Helianthus annuus) roots (2004), Physiol. Plant., 122, 95-106.
[Connolly 2003] Connolly, E.L.; Campbell, N.H.; Grotz, N.; Prichard, C.L.; Guerinot, M.L. Overexpression of the FRO2 ferric chelate reductase confers tolerance to growth on low iron and uncovers posttranscriptional control (2003), Plant Physiol., 133, 1102-1110.
[Chang 2003] Chang, Y.C.; Zouari, M.; Gogorcena, Y.; Lucena, J.J.; Abadia, J. Effects of cadmium and lead on ferric chelate reductase activities in sugar beet roots (2003), Plant Physiol. Biochem., 41, 999-1005.
[Wu 2005] Wu, H.; Li, L.; Du, J.; Yuan, Y.; Cheng, X.; Ling, H.Q. Molecular and biochemical characterization of the Fe(III) chelate reductase gene family in Arabidopsis thaliana (2005), Plant Cell Physiol., 46, 1505-1514.
[Durrett 2006] Durrett, T.P.; Connolly, E.L.; Rogers, E.E. Arabidopsis cpFtsY mutants exhibit pleiotropic defects including an inability to increase iron deficiency-inducible root Fe(III) chelate reductase activity (2006), Plant J., 47, 467-479.
[Schagerloef 2006] Schagerloef, U.; Wilson, G.; Hebert, H.; Al-Karadaghi, S.; Haegerhaell, C. Transmembrane topology of FRO2, a ferric chelate reductase from Arabidopsis thaliana (2006), Plant Mol. Biol., 62, 215-221.
[Feng 2006] Feng, H.; An, F.; Zhang, S.; Ji, Z.; Ling, H.Q.; Zuo, J. Light-regulated, tissue-specific, and cell differentiation-specific expression of the Arabidopsis Fe(III)-chelate reductase gene AtFRO6 (2006), Plant Physiol., 140, 1345-1354.
[Mukherjee 2006] Mukherjee, I.; Campbell, N.H.; Ash, J.S.; Connolly, E.L. Expression profiling of the Arabidopsis ferric chelate reductase (FRO) gene family reveals differential regulation by iron and copper (2006), Planta, 223, 1178-1190.
[Vasconcelos 2006] Vasconcelos, M.; Eckert, H.; Arahana, V.; Graef, G.; Grusak, M.A.; Clemente, T. Molecular and phenotypic characterization of transgenic soybean expressing the Arabidopsis ferric chelate reductase gene, FRO2 (2006), Planta, 224, 1116-1128.
[Ishimaru 2007] Ishimaru, Y.; Kim, S.; Tsukamoto, T.; Oki, H.; Kobayashi, T.; Watanabe, S.; Matsuhashi, S.; Takahashi, M.; Nakanishi, H.; Mori, S.; Nishizawa, N.K. Mutational reconstructed ferric chelate reductase confers enhanced tolerance in rice to iron deficiency in calcareous soil (2007), Proc. Natl. Acad. Sci. USA, 104, 7373-7378.
[Jeong 2008] Jeong, J.; Cohu, C.; Kerkeb, L.; Pilon, M.; Connolly, E.L.; Guerinot, M.L. Chloroplast Fe(III) chelate reductase activity is essential for seedling viability under iron limiting conditions (2008), Proc. Natl. Acad. Sci. USA, 105, 10619-10624.
[He 2008] He, X.; Jin, C.; Li, G.; You, G.; Zhou, X.; Zheng, S.J. Use of the modified viral satellite DNA vector to silence mineral nutrition-related genes in plants: silencing of the tomato ferric chelate reductase gene, FRO1, as an example (2008), Sci. China C Life Sci., 51, 402-409.
[Jin 2008] Jin, C.W.; Chen, W.W.; Meng, Z.B.; Zheng, S.J. Iron deficiency-induced increase of root branching contributes to the enhanced root ferric chelate reductase activity (2008), J. Integr. Plant Biol., 50, 1557-1562.
[Ding 2009] Ding, H.; Duan, L.; Wu, H.; Yang, R.; Ling, H.; Li, W.X.; Zhang, F. Regulation of AhFRO1, an Fe(III)-chelate reductase of peanut, during iron deficiency stress and intercropping with maize (2009), Physiol. Plant., 136, 274-283.
[Li 2010] Li, L.Y.; Cai, Q.Y.; Yu, D.S.; Guo, C.H. Overexpression of AtFRO6 in transgenic tobacco enhances ferric chelate reductase activity in leaves and increases tolerance to iron-deficiency chlorosis (2010), Mol. Biol. Rep., 38, 3605-3616.
[Mikami 2011] Mikami, Y.; Saito, A.; Miwa, E.; Higuchi, K. Allocation of Fe and ferric chelate reductase activities in mesophyll cells of barley and sorghum under Fe-deficient conditions (2011), Plant Physiol. Biochem., 49, 513-519.
[Chen 2010] Chen, W.W.; Yang, J.L.; Qin, C.; Jin, C.W.; Mo, J.H.; Ye, T.; Zheng, S.J. Nitric oxide acts downstream of auxin to trigger root ferric-chelate reductase activity in response to iron deficiency in Arabidopsis (2010), Plant Physiol., 154, 810-819.
[Dong 2012] Dong, X.; Zhang, Y.; Zhou, J.; Li, N.; Chen, M. Reduction of Fe(III)EDTA in a NOx scrubber liquor by a denitrifying bacterium and the effects of inorganic sulfur compounds on this process (2012), Biores. Technol., 120, 127-132.
[Kong 2013] Kong, D.; Chen, C.; Wu, H.; Li, Y.; Li, J.; Ling, H.Q. Sequence diversity and enzyme activity of ferric-chelate reductase LeFRO1 in tomato (2013), J. Genet. Genomics, 40, 565-573.
[Pestana 2013] Pestana, M.; Correia, P.; Saavedra, T.; Gama, F.; Dandlen, S.; Nolasco, G.; de Varennes, A. Root ferric chelate reductase is regulated by iron and copper in strawberry plants (2013), J. Plant Nutr., 36, 2035-2047.
[Pestana 2012] Pestana, M.; Gama, F.; Saavedra, T.; de Varennes, A.; Correia, P. The root ferric-chelate reductase of Ceratonia siliqua (L.) and Poncirus trifoliata (L.) Raf. responds differently to a low level of iron (2012), Sci. Hortic., 135, 65-67.
[Siso-Terraza 2016] Siso-Terraza, P.; Rios, J.J.; Abadia, J.; Abadia, A.; Alvarez-Fernandez, A. Flavins secreted by roots of iron-deficient Beta vulgaris enable mining of ferric oxide via reductive mechanisms (2016), New Phytol., 209, 733-745 .